# Phentolamine mesylate (USP)
KEGG drug D00509
Also called: Phentolamine mesilate (JAN/INN); Regitine (TN)

Properties:
- Formula: C17H19N3O. CH4SO3
- Exact mass: 377.1409
- Mol weight: 377.46

Efficacy:
- Vasodilator, Diagnostic, alpha-Adrenergic receptor antagonist

Targets:
- ADRA1
- ADRA2

Pathways of the targets:
- Neuroactive ligand-receptor interaction (hsa04080)
- Adrenergic signaling in cardiomyocytes (hsa04261)
- Vascular smooth muscle contraction (hsa04270)

Class:
- Cardiovascular agent
- DG01466  Adrenergic receptor antagonist
- DG01465  alpha-Adrenergic receptor antagonist
- DG03231  Antihypertensive

Classification:
- Anatomical Therapeutic Chemical (ATC) classification > C CARDIOVASCULAR SYSTEM > C04 PERIPHERAL VASODILATORS > C04A PERIPHERAL VASODILATORS > C04AB Imidazoline derivatives > C04AB01 Phentolamine
- Anatomical Therapeutic Chemical (ATC) classification > V VARIOUS > V03 ALL OTHER THERAPEUTIC PRODUCTS > V03A ALL OTHER THERAPEUTIC PRODUCTS > V03AB Antidotes > V03AB36 Phentolamine
- Therapeutic category of drugs in Japan > 2  Agents affecting individual organs > 21  Cardiovascular agents > 219  Miscellaneous > 2190  Miscellaneous
- Therapeutic category of drugs in Japan > 7  Agents not mainly for therapeutic purpose > 72  Intracorporeal diagnostic agents > 729  Miscellaneous > 7290  Miscellaneous
- Drug groups > Cardiovascular agent > DG01466  Adrenergic receptor antagonist > DG01465  alpha-Adrenergic receptor antagonist > DG00280  Phentolamine
- Drug groups > Cardiovascular agent > DG03231  Antihypertensive > DG00280  Phentolamine
- Target-based classification of drugs > G Protein-coupled receptors > Rhodopsin family > Adrenaline > ADRA1
- Target-based classification of drugs > G Protein-coupled receptors > Rhodopsin family > Adrenaline > ADRA2

Comment:
- Imidazoline derivative
- Therapeutic category: 2190 7290
- ATC code: C04AB01 V03AB36
- Chemical structure group: DG00280
- Product (DG00280): D00509<JP/US>

Cross-references:
- CAS: 65-28-1
- PubChem: 7847575
- ChEBI: 8081
- LigandBox: D00509
- J-GLOBAL: J260.439F
